SEC16A (SEC16 homolog A (S. cerevisiae))
Signalling relations curated in SPIKE. Organism: Homo sapiens.

Upstream: ATM regulates (effect not stated) SEC16A by phosphorylation [Matsuoka 2007, PMID 17525332]
Interacts with: MAP3K3 (Y2H) [PMID 14743216, 17145710]; NFKB2 (Y2H) [PMID 14743216, 17145710]; PRIM1 [PMID 14743216]